References for The Phosphotransferase System HPr (HPr) Family (TC 8.A.8)

Araki N., Suzuki T., Miyauchi K., Kasai D., Masai E. and Fukuda M. (201). Identification and characterization of uptake systems for glucose and fructose in Rhodococcus jostii RHA1. J Mol Microbiol Biotechnol. 20(3):125-36.
Parche, S., R. Schmid, and F. Titgemeyer. (1999). The phosphotransferase system (PTS) of Streptomyces coelicolor identification and biochemical analysis of a histidine phosphocarrier protein HPr encoded by the gene ptsH. Eur J Biochem 265: 308-317.
Pickl A., Johnsen U. and Schonheit P. (2012). Fructose degradation in the haloarchaeon Haloferax volcanii involves a bacterial type phosphoenolpyruvate-dependent phosphotransferase system, fructose-1-phosphate kinase, and class II fructose-1,6-bisphosphate aldolase. J Bacteriol. 194(12):3088-97.
Postma, P.W., J.W. Lengeler and G.R. Jacobson (1993). Phosphoenolpyruvate:carbohydrate phosphotransferase systems of bacteria. Microbiol. Rev. 57: 543-594.
Reizer, J., C. Hoischen, A. Reizer, T.N. Pham and M.H. Saier, Jr. (1993). Sequence analyses and evolutionary relationships among the energy-coupling proteins Enzyme I and HPr of the bacterial phosphoenolpyruvate:sugar phosphotransferase system. Prot. Sci. 2: 506-521.
Titgemeyer, F., J. Walkenhorst, J. Reizer, M.H. Stuiver, X. Cui, and M.H. Saier, Jr. (1995). Identification and characterization of phosphoenolpyruvate:fructose phosphotransferase systems in three Streptomyces species. Microbiology 141(Pt1): 51-58.